TUBB8P7 (Homo sapiens): relations recorded in Comparative Toxicogenomics Database

TUBB8P7 is affected by tris(2-butoxyethyl) phosphate [PMID 29024780].